(Gal)1 (Glc)1 (Neu5Ac)2 (Cer)1
KEGG glycan G02876

Properties
  Mass: 906.8 (Cer)
  Composition: (Gal)1 (Glc)1 (Neu5Ac)2 (Cer)1

Cross-references
  CCSD
  GlyTouCan: G89034YM
  JCGGDB: JCGG-STR006284
